Mcl1 (MGI:MGI:101769)
GO-CAM causal activity model. Organism: Mus musculus.

Annotated activities:
- Mcl1 acts causally upstream of or within response to cytokine [PMID 9184696]
- Mcl1 acts causally upstream of or within apoptotic mitochondrial changes [PMID 19919825]
- Mcl1 acts causally upstream of or within intrinsic apoptotic signaling pathway in response to DNA damage [PMID 15901672]
- Mcl1 acts causally upstream of or within DNA damage response [GO_REF:0000008]
Other statements:
- Mcl1 (located in cytoplasm (part of fibroblast)) [PMID 20467439]
- Mcl1 (located in membrane) [PMID 7896880]
- Mcl1 (located in mitochondrion (part of olfactory receptor cell; part of olfactory epithelium)) [PMID 23926254]
- Mcl1 (located in mitochondrion) [PMID 19919825]
- Mcl1 (located in mitochondrion) [PMID 7896880]
- Mcl1 (located in nucleus (part of fibroblast)) [PMID 20467439]
- Mcl1 (located in nucleus) [GO_REF:0000008]
- PR:000026225 (located in mitochondrial matrix) [PMID 20627101]